# Bilirubin
KEGG compound C00486

[Properties]
* Formula: C33H36N4O6
* Exact mass: 584.2635
* Mol weight: 584.66

[Reactions]
* 2 Bilirubin-glucuronoside <=> Bilirubin + Bilirubin beta-diglucuronide (R00062)
* 2 UDP-glucuronate + Bilirubin <=> 2 UDP + Bilirubin beta-diglucuronide (R02389, EC 2.4.1.17)
* Bilirubin + NAD+ <=> Biliverdin + NADH + H+ (R02391, EC 1.3.1.24)
* Bilirubin + NADP+ <=> Biliverdin + NADPH + H+ (R02393, EC 1.3.1.24)
* 2 Bilirubin + Oxygen <=> 2 Biliverdin + 2 H2O (R02394, EC 1.3.3.5)
* Bilirubin + Oxidised coenzyme F420-(gamma-Glu)n <=> Biliverdin + Reduced coenzyme F420-(gamma-Glu)n (R12481, EC 1.3.98.-)

[Pathways]
* Porphyrin metabolism (map00860)
* Metabolic pathways (map01100)
* Biosynthesis of secondary metabolites (map01110)
* Bile secretion (map04976)

[Cross-references]
* CAS: 635-65-4
* PubChem: 3769
* KNApSAcK: C00029828
* PDB-CCD: BLR[PDBj]
* NIKKAJI: J674.476A
